# arrestin-1
KEGG ortholog K13808
Symbol: ARR1

Genes in model organisms
* Drosophila melanogaster (fruit fly): Arr1
